Methylglyoxal Metabolism in Escherichia coli W
Subsystem of iWFL_1372, a genome-scale metabolic model of Escherichia coli W. It holds 9 reactions and 8 genes.

- Aminoacetone + H2O + O2 → Hydrogen peroxide + Methylglyoxal + Ammonium in the cytosol. Aminoacetone:oxygen oxidoreductase(deaminating)(flavin-containing) (EC 1.4.3.4, 1.4.3.21, 1.4.3.6), no gene assigned.
- H+ + Methylglyoxal + NADPH → Acetol cytosol + NADP+ in the cytosol. Aldose reductase (methylglyoxal) (EC 1.1.1.-), encoded by dkgA or dkgB or yeaE or yghZ.
- H2O + Methylglyoxal → H+ + D-Lactate in the cytosol. Glyoxalase III (EC 4.2.1.130), no gene assigned.
- H+ + Methylglyoxal + NADH → D-Lactaldehyde + NAD+ in the cytosol. D-Lactaldehyde:NAD+ 1-oxidoreductase (EC 1.1.1.79, 1.1.1.78), encoded by gldA.
- H+ + D-Lactaldehyde + NADH ⇌ (R)-Propane-1,2-diol + NAD+ in the cytosol. Lacaldehyde reductase (R-propane-1,2-diol forming) (EC 1.1.1.77), no gene assigned.
- H+ + Methylglyoxal + NADPH → L-Lactaldehyde + NADP+ in the cytosol. L-Lactaldehyde:NADP+ 1-oxidoreductase (EC 1.1.1.283, 1.2.1.49), no gene assigned.
- Reduced glutathione + Methylglyoxal → (R)-S-Lactoylglutathione in the cytosol. Lactoylglutathione lyase (EC 4.4.1.5), encoded by gloA.
- H2O + (R)-S-Lactoylglutathione → Reduced glutathione + H+ + D-Lactate in the cytosol. Hydroxyacylglutathione hydrolase (EC 3.1.2.6), encoded by gloB.
- Dihydroxyacetone phosphate → Methylglyoxal + Phosphate in the cytosol. Methylglyoxal synthase (EC 4.2.3.3), encoded by mgsA.

Genes: dkgA, dkgB, yeaE, yghZ, gloB, gldA, gloA, mgsA